DarH, Halogenase (MITE MITE0000273; uniprot UPI0007B0A84C, genpept KZN44487.1)

Cofactors: FAD
FAD-dependent halogenase responsible for bromination of W1 of darobactin A, yielding bromo-darobactin. Represents a new class of flavin-dependent halogenases with a novel fold, co-purified with FAD.

Reaction 1: halogenation. Bromination of C-8 of W1 of darobactin A, yielding bromodarobactin A.
  NCCCC1c2ccc3c(c[nH]c3c2)C2Oc3cccc4c(c[nH]c34)CC(N)C(=O)NC(CC(N)=O)C(=O)NC2C(=O)NC(CO)C(=O)NC1C(=O)NC(CO)C(=O)NC(Cc1ccccc1)C(=O)O => NCCCC1c2ccc3c(c[nH]c3c2)C2Oc3cc(Br)cc4c(c[nH]c34)CC(N)C(=O)NC(CC(N)=O)C(=O)NC2C(=O)NC(CO)C(=O)NC1C(=O)NC(CO)C(=O)NC(Cc1ccccc1)C(=O)O (Bromination of darobactin A at the C-8 position of W1, validated by in vitro assay with purified DarHPse, NaBr, FAD, and flavin reductase.) [intermediate]
  reaction SMARTS: [#8:1]=[#6:2]1-[#7:22]-[#6:17](-[#6:18]-[#6:19](-[#7:21])=[#8:20])-[#6:15](=[#8:16])-[#7:14]-[#6:13]2-[#6:23](-[#7:25]-[#6:26](-[#6:29](-[#7:31]-[#6:32](-[#6:53](-[#6:58]3:[#6:63]:[#6:62]:[#6:61]4:[#6:64](:[#6:65]:[#7:66]:[#6:60]:4:[#6:59]:3)-[#6:12]-2-[#8:11]-[#6:10]2:[#6:67]3:[#7:68]:[#6:69]:[#6:5](:[#6:6]:3:[#6:7]:[#6:8]:[#6:9]:2)-[#6:4]-[#6:3]-1-[#7:70])-[#6:54]-[#6:55]-[#6:56]-[#7:57])-[#6:33](-[#7:35]-[#6:36](-[#6:39](-[#7:41]-[#6:42](-[#6:50](-[#8:52])=[#8:51])-[#6:43]-[#6:44]1:[#6:49]:[#6:48]:[#6:47]:[#6:46]:[#6:45]:1)=[#8:40])-[#6:37]-[#8:38])=[#8:34])=[#8:30])-[#6:27]-[#8:28])=[#8:24]>>[#8:1]=[#6:2]1-[#7:22]-[#6:17](-[#6:18]-[#6:19](-[#7:21])=[#8:20])-[#6:15](=[#8:16])-[#7:14]-[#6:13]2-[#6:23](-[#7:25]-[#6:26](-[#6:29](-[#7:31]-[#6:32](-[#6:53](-[#6:58]3:[#6:63]:[#6:62]:[#6:61]4:[#6:64](:[#6:65]:[#7:66]:[#6:60]:4:[#6:59]:3)-[#6:12]-2-[#8:11]-[#6:10]2:[#6:67]3:[#7:68]:[#6:69]:[#6:5](:[#6:6]:3:[#6:7]:[#6:8](-Br):[#6:9]:2)-[#6:4]-[#6:3]-1-[#7:70])-[#6:54]-[#6:55]-[#6:56]-[#7:57])-[#6:33](-[#7:35]-[#6:36](-[#6:39](-[#7:41]-[#6:42](-[#6:50](-[#8:52])=[#8:51])-[#6:43]-[#6:44]1:[#6:49]:[#6:48]:[#6:47]:[#6:46]:[#6:45]:1)=[#8:40])-[#6:37]-[#8:38])=[#8:34])=[#8:30])-[#6:27]-[#8:28])=[#8:24]
  EC 1.14.19
  evidence: Heterologous expression, In vitro assay; doi:10.1016/j.chembiol.2023.06.011

References: doi:10.1016/j.chembiol.2023.06.011